ANAPC4 (anaphase promoting complex subunit 4)
Signalling relations curated in SPIKE. Organism: Homo sapiens.

Member of: APC/C (complex)